ecgonine methyl ester
organism not stated, Comparative Toxicogenomics Database, MeSH C034524

Ecgonine methyl ester affects the activity of protein:
- BCHE (PMID 12019200)
